Pathway figure: Ergosterol synthesis pathway (left) and transcription levels that correspond to different pathway genes (right)
Paper: Azole Susceptibility and Transcriptome Profiling in Candida albicans Mitochondrial Electron Transport Chain Complex I Mutants. Nuo Sun, et al. Antimicrob Agents Chemother. 2013 Jan;57(1):532-542. PMC3535965, F10
Candidate Homo sapiens genes, from OCR of the figure and alias matching: KCNH6, MVD, MSMO1, HMGB1, TRIM47, ERG

Caption: Ergosterol synthesis pathway (left) and transcription levels that correspond to different pathway genes (right). Downregulation of genes (green) or minimal change (black) is shown. All genes are aligned on the right for both strains. Downregulation of ERG genes is more common in the ndh51Δ mutant than in the goa1Δ mutant. P, phosphate; PP, pyrophosphate.
